MNXR187638: 3-deoxy-manno-octulosonate cytidylyltransferase

Reaction: CTP (MNXM1103718) + 3-deoxy-D-manno-octulosonate (MNXM734869) = diphosphate (MNXM11)
Not balanced or not checked.
EC numbers: 2.7.7.38 (3-deoxy-manno-octulosonate cytidylyltransferase)

The same reaction in each source database:
- ModelSEED rxn47793: CTP + KDO = PPi
